PAQR7
Organism: Homo sapiens
Protein name: Membrane progestin receptor alpha

Ligands in cell-cell communication lists:
- HSD3B1 (3 beta-hydroxysteroid dehydrogenase/Delta 5-->4-isomerase type 1): listed by Pavlicev 2017